Operon: dnaX
Species: Escherichia coli K-12 MG1655
Database: RegulonDB 14.5
Location: 492092-494023, forward strand
Promoter sequences: the transcription start is the capital letter

Genes in order:
1. dnaX (b0470): DNA polymerase III subunit tau|DNA polymerase III subunit γ

Transcription units:
- dnaX, from promoter dnaXp, start -36 from dnaX, sequence acagcacaagatgtgcattcagcctcgccgttctgacggggctgtgttagcattacccctTcgtgaatccaccttccagcg. Strong evidence, PMID 7691799.
